Source: MetaCyc pathway diagram

Processes:
1. rutin + H2O => quercetin + rutinose + H+
   catalysed by: flavonol-3-O-glycosidase (inhibited by Cu2+); flavonol 3-O-β-heterodisaccharide glucosidase; rutinase [extracellular region] (inhibited by dimethylamine [extracellular region], pyridine [extracellular region], Al3+ [extracellular region], iodate [extracellular region], silver nitrate [extracellular region], formaldehyde [extracellular region], quinidine [extracellular region], Hg2+ [extracellular region]); rutin hydrolase (inhibited by copper sulfate)
2. O2 + quercetin => CO + 2-protocatechuoylphloroglucinolcarboxylate
   catalysed by: YhhW (inhibited by kojic acid, diethyldithiocarbamate, o-phenanthroline); quercetin 2,3-dioxygenase [extracellular region] (needs or is activated by Cu2+ [extracellular region]) (inhibited by diethyldithiocarbamate [extracellular region]); quercetin 2,3-dioxygenase (needs or is activated by Cu2+ [extracellular region]) (inhibited by kojic acid [extracellular region], diethyldithiocarbamate [extracellular region])
3. H2O + 2-protocatechuoylphloroglucinolcarboxylate => protocatechuate + phloroglucinol carboxylate + H+
   catalysed by: phenol carboxylic acid acyl esterase [extracellular region] (inhibited by Al3+ [extracellular region], arsenate [extracellular region], p-chloromercuribenzoate [extracellular region], ferricyanide [extracellular region], Ca2+ [extracellular region], tris [extracellular region], fluoroacetate [extracellular region], iodate [extracellular region], formaldehyde [extracellular region], EDTA [extracellular region], iodoacetamide [extracellular region], fluoride [extracellular region], pyridine [extracellular region])

This is the pathway rutin degradation

Identifier: PWY-6848
